Organism: Homo sapiens
Source: PhosphoSitePlus regulatory sites

Modified sites with a known effect (19):
- K32 acetylation: RAGPLSGkKFGNPGE | function: protein stabilization; molecular association, regulation | process: carcinogenesis, induced; transcription, induced | protein binding: HDAC1 (induced); HDAC2 (induced) | PMID 20663877
- K33 acetylation: AGPLSGKkFGNPGEK | function: protein stabilization; molecular association, regulation | process: carcinogenesis, induced; transcription, induced | protein binding: HDAC1 (induced); HDAC2 (induced) | PMID 20663877
- K40 acetylation: KFGNPGEkLVKKKWN | function: protein stabilization; molecular association, regulation | process: carcinogenesis, induced; transcription, induced | protein binding: HDAC1 (induced); HDAC2 (induced) | PMID 20663877
- K43 acetylation: NPGEKLVkKKWNLDE | function: protein stabilization; molecular association, regulation | process: carcinogenesis, induced; transcription, induced | protein binding: HDAC1 (induced); HDAC2 (induced) | PMID 20663877
- K44 acetylation: PGEKLVKkKWNLDEL | function: protein stabilization; molecular association, regulation | process: carcinogenesis, induced; transcription, induced | protein binding: HDAC1 (induced); HDAC2 (induced) | PMID 20663877
- K45 acetylation: GEKLVKKkWNLDELP | function: protein stabilization; molecular association, regulation | process: carcinogenesis, induced; transcription, induced | protein binding: HDAC1 (induced); HDAC2 (induced) | PMID 20663877
- K53 sumoylation: WNLDELPkFEKNFYQ | function: protein stabilization; molecular association, regulation | process: chromatin organization, altered; transcription, induced; transcription, inhibited | protein binding: HDAC1 (induced) | note: transcription of an estrogen response element | PMID 17369852; 19995069
- T69 phosphorylation: HPDLARRtAQEVETY | function: sumoylation; protein stabilization; molecular association, regulation; ubiquitination | process: carcinogenesis, induced; cell motility, induced; cell growth, induced | protein binding: PIAS1 (induced); DROSHA (induced); DGCR8 (induced) | note: inhibits ubiquitination | PMID 34936874
- S198 phosphorylation: CRACRLKsTCIYGGA | domain DEAD | function: molecular association, regulation; intracellular localization | process: cell growth, inhibited | protein binding: DROSHA (induced) | note: micro-RNA processing, c-Myc abundance reduced | PMID 23482664
- T446 phosphorylation: GTAYTFFtPNNIKQV | process: apoptosis, induced | PMID 23110695
- R478 dimethylation: LLQLVEDrGSGRSRG | function: molecular association, regulation | protein binding: XRN2 (induced) | note: represses R-loops | PMID 31267554
- R482 dimethylation: VEDRGSGrSRGRGGM | function: molecular association, regulation | protein binding: XRN2 (induced) | note: represses R-loops | PMID 31267554
- R484 dimethylation: DRGSGRSrGRGGMKD | function: molecular association, regulation | protein binding: XRN2 (induced) | note: represses R-loops | PMID 31267554
- R486 dimethylation: GSGRSRGrGGMKDDR | function: molecular association, regulation | protein binding: XRN2 (induced) | note: represses R-loops | PMID 31267554
- R502 monomethylation: DRYSAGKrGGFNTFR | domain P68HR | function: molecular association, regulation | protein binding: XRN2 (induced) | note: represses R-loops | PMID 31267554
- R502 dimethylation: DRYSAGKrGGFNTFR | domain P68HR | function: molecular association, regulation | protein binding: XRN2 (induced) | note: represses R-loops | PMID 31267554
- T564 phosphorylation: SFRTGNPtGTYQNGY | domain P68HR | process: apoptosis, induced | PMID 23110695
- Y593 phosphorylation: NGMNQQAyAYPATAA | function: molecular association, regulation; intracellular localization | process: cell growth, induced; apoptosis, inhibited; transcription, induced; cytoskeletal reorganization | protein binding: CTNNB1 (induced) | note: transcription of cyclin D1 and c-Myc genes | PMID 17018282; 17384675; 17412694
- Y595 phosphorylation: MNQQAYAyPATAAAP | process: apoptosis, inhibited | PMID 17384675

Protein: DDX5 (DEAD-box helicase 5)
Protein type: EC 3.6.4.13; Helicase; Nuclear receptor co-regulator; Nucleolus; RNA splicing; RNA-binding; Spliceosome
UniProt: P17844
